Organism: Rattus norvegicus
Source: CORUM 5.0

Subunits:
1. Cplx4
2. Snap25
3. Vamp2

Complex: SNARE complex (Cplx4, Snap25, Vamp2)